Man9GlcNAc2-proteins (cpd36759) in ModelSEED biochemistry

formula C74H123N4O57R2, charge 1; SMILES *[NH2+][C@@H](CC(=O)N[C@@H]1O[C@H](CO)[C@@H](O[C@@H]2O[C@H](CO)[C@@H](O[C@@H]3O[C@H](CO[C@H]4O[C@H](CO[C@H]5O[C@H](CO)[C@@H](O)[C@H](O)[C@@H]5O[C@H]5O[C@H](CO)[C@@H](O)[C@H](O)[C@@H]5O)[C@@H](O)[C@H](O[C@H]5O[C@H](CO)[C@@H](O)[C@H](O)[C@@H]5O[C@H]5O[C@H](CO)[C@@H](O)[C@H](O)[C@@H]5O)[C@@H]4O)[C@@H](O)[C@H](O[C@H]4O[C@H](CO)[C@@H](O)[C@H](O)[C@@H]4O[C@H]4O[C@H](CO)[C@@H](O)[C@H](O)[C@@H]4O[C@H]4O[C@H](CO)[C@@H](O)[C@H](O)[C@@H]4O)[C@@H]3O)[C@H](O)[C@H]2NC(C)=O)[C@H](O)[C@H]1NC(C)=O)C(*)=O

Synonyms: Man9GlcNAc2-[protein]  (isomer 9A1,2,3B1,2,3); N(4)-[alpha-D-Man-(1->2)-alpha-D-Man-(1->2)-alpha-D-Man-(1->3)-[alpha-D-Man-(1->2)-alpha-D-Man-(1->3)-[alpha-D-Man-(1->2)-alpha-D-Man-(1->6)]-alpha-D-Man-(1->6)]-beta-D-Man-(1->4)-beta-D-GlcNAc-(1->4)-beta-D-GlcNAc]-L-Asn residue; a [(mannosyl)9(N-acetylglucosaminyl)2]-L-asparaginyl-[protein]; an [alpha-D-Man-(1->2)-alpha-D-Man-(1->2)-alpha-D-Man-(1->3)-{alpha-D-Man-(1->2)-alpha-D-Man-(1->3)-[alpha-D-Man-(1->2)-alpha-D-Man-(1->6)]-alpha-D-Man-(1->6)}-beta-D-Man-(1->4)-beta-D-GlcNAc-(1->4)-beta-D-GlcNAc]-N-Asn-[protein]

MetaCyc Man9GlcNAc2-proteins; ChEBI 139493

Formed in:
- H2O + GlcMan9GlcNAc2-proteins <=> alpha-D-Glucose + Man9GlcNAc2-proteins (rxn40509, EC 3.2.1.207)
Consumed in:
- H2O + Man9GlcNAc2-proteins <=> beta-D-Mannose + Man8GlcNAc2-protein-A123B23 (rxn41618)
- H2O + Man9GlcNAc2-proteins <=> beta-D-Mannose + Man8GlcNAc2-protein-A123B13 (rxn42895, EC 3.2.1.as)
- 4 H2O + Man9GlcNAc2-proteins <=> 4 beta-D-Mannose + Mannosyl5-N-Glycans (rxn43017)
- H2O + Man9GlcNAc2-proteins <=> beta-D-Mannose + Man8-GlcNAc2-protein-A123B12 (rxn47475)
- H2O + Man9GlcNAc2-proteins <=> Protein-L-Aspartates + alpha-D-Man-(1->2)-alpha-D-Man-(1->2)-alpha-D-Man-(1->3)-[alpha-D-Man-(1->2)-alpha-D-Man-(1->3)-[alpha-D-Man-(1->2)-alpha-D-Man-(1->6)]-alpha-D-Man-(1->6)]-beta-D-Man-(1->4)-beta-D-GlcNAc-(1->4)-alpha-D-glucosaminylamine (rxn47863)